MNXR119260: 3-oxo-hexadecanoyl-ACP hydrolase

Reaction: 3-oxopalmitic acid + a soluble [acyl-carrier protein] = O-(S-3-oxohexadecanoylpantetheine-4'-phosphoryl)-L-serine residue + H2O
Mass and charge balanced.
Compounds:
- 3-oxopalmitic acid (MNXM117602; chebi:37251), C16H30O3, charge 0, SMILES CCCCCCCCCCCCCC(=O)CC(=O)O
- a soluble [acyl-carrier protein] (MNXM740695; metacycM:ACP), C14H25N3O8PS*2, charge -1, SMILES [*]N[C@@H](COP(=O)([O-])OCC(C)(C)[C@@H](O)C(=O)NCCC(=O)NCCS)C([*])=O
- O-(S-3-oxohexadecanoylpantetheine-4'-phosphoryl)-L-serine residue (MNXM728602; chebi:78478), C30H53N3O10PS*2, charge -1, SMILES [*]N[C@@H](COP(=O)([O-])OCC(C)(C)[C@@H](O)C(=O)NCCC(=O)NCCSC(=O)CC(=O)CCCCCCCCCCCCC)C([*])=O
- H2O (WATER; mnx:WATER), H2O, charge 0, SMILES [H]O[H]
EC numbers: 3.1.2

The same reaction in each source database:
- MetaCyc RXN-15282 (3-oxo-hexadecanoyl-ACP hydrolase): a 3-oxohexadecanoyl-[acp] + H2O => 3-oxo-palmitate + a soluble [acyl-carrier protein] + H+
